Pathway: AMP biosynthesis via salvage pathway
Organism: Vibrio cholerae serotype O1 (strain ATCC 39315 / El Tor Inaba N16961)

Class: Purine metabolism

Sub-pathway: AMP from ADP
Step 1 of 1: Adenylate kinase, gene adk (VC_0986), UniProt Q9KTB7, EC 2.7.4.3
  AMP + ATP = 2 ADP [RHEA:12973]
  Location: Cytoplasm
  Function: Catalyzes the reversible transfer of the terminal phosphate group between ATP and AMP. Plays an important role in cellular energy homeostasis and in adenine nucleotide metabolism.
  Evidence for the pathway: by sequence model

Sub-pathway: AMP from adenine
Step 1 of 1: Adenine phosphoribosyltransferase, gene apt (VC_1053), UniProt Q9KT52, EC 2.4.2.7
  AMP + diphosphate = 5-phospho-alpha-D-ribose 1-diphosphate + adenine [RHEA:16609]
  Location: Cytoplasm
  Function: Catalyzes a salvage reaction resulting in the formation of AMP, that is energically less costly than de novo synthesis.
  Evidence for the pathway: by sequence model
